Reaction: Geranoyl-CoA = trans-Geranyl-CoA
Mass and charge balanced.
Compounds:
- Geranoyl-CoA (MNXM1371418; seedM:cpd01317), C31H46N7O17P3S, charge -4, SMILES CC(C)=CCC/C(C)=C/C(=O)SCCNC(=O)CCNC(=O)[C@H](O)C(C)(C)COP(=O)([O-])OP(=O)([O-])OC[C@H]1O[C@@H](N2C=NC3=C2N=CN=C3N)[C@H](O)[C@@H]1OP(=O)([O-])[O-]
- trans-Geranyl-CoA (MNXM1371419; seedM:cpd15169), C31H46N7O17P3S, charge -4, SMILES CC(C)=CCC/C(C)=C/C(=O)SCCNC(=O)CCNC(=O)[C@H](O)C(C)(C)COP(=O)([O-])OP(=O)([O-])OC[C@H]1O[C@@H](N2C=NC3=C(N)N=CN=C32)[C@H](O)[C@@H]1OP(=O)([O-])[O-]

The same reaction in each source database:
- ModelSEED: trans-Geranyl-CoA = Geranoyl-CoA

Names: R08098
EC numbers: 5.2.1.-
Source identifiers: ModelSEED rxn07887
MetaNetX MNXR196122
